# CK2 alpha

Organism: Mus musculus
Source: Phospho.ELM

Substrates and sites (11):
- Cdh1 (cadherin 1): S840 DSLLVFDYEGSGSEAASLSSL; S853 EAASLSSLNSSESDQDQDYDY; S855 ASLSSLNSSESDQDQDYDYLN; PMID 10671552
- Bid (BH3 interacting domain death agonist): T58 WEADLEDELQTDGSQASRSFN; PMID 11583622
- Spi1 (Spi-1 proto-oncogene): S148 GERQSPPLEVSDGEADGLEPG; PMID 8456286
- Ppm1a (protein phosphatase 1A, magnesium dependent, alpha isoform): S375 LNPYKNDDTDSASTDDMW; S377 PYKNDDTDSASTDDMW; PMID 9688543
- Mef2c (myocyte enhancer factor 2C): S59 NSTNKLFQYASTDMDKVLLKY; PMID 8663403
- Nfkbia (nuclear factor of kappa light polypeptide gene enhancer in B cells inhibitor, alpha): S293 SEDEESYDTESEFTEDELPYD; PMID 8668171
- Ptprc (protein tyrosine phosphatase receptor type C): S988 LEMSKESEPESDESSDDDSDS; S991 SKESEPESDESSDDDSDSEET; S992 KESEPESDESSDDDSDSEETS; S996 PESDESSDDDSDSEETSKYIN; PMID 10066810
- Hsph1 (heat shock 105kDa/110kDa protein 1): S509 EKVPTEEEDGSSLEADMECPN; PMID 12558502
- Stip1 (stress-induced phosphoprotein 1): S189 LSVLLGVDLGSMDEEEEAATP; PMID 11154072
- Bad (BCL2-associated agonist of cell death): T117 RSRHSSYPAGTEEDEGMEEEL; PMID 15234118
- Thra (thyroid hormone receptor alpha): S474 SSEASSLSSSSSDEDTEVFED; S475 SEASSLSSSSSDEDTEVFEDL; PMID 7739517
